iECDH10B_1368: Aromatic Acid Breakdown
Organism: Escherichia coli str. K-12 substr. DH10B
12 reactions and 12 genes.

1. Phenylacetyl CoA thioesterase (35PHACTE)
   3 5 Dihydroxyphenylacetyl CoA + H2O -> 3 5 Dihydroxyphenylacetic acid + Coenzyme A  (cytosol)
   Genes: paaI [ECDH10B_1521]

2. Phenylacetyl CoA thioesterase (PHACTE), EC 3.1.2.23, 3.1.2.-, 3.1.2.20
   H2O + Phenylacetyl-CoA -> Coenzyme A + Phenylacetic acid  (cytosol)
   Genes: paaI [ECDH10B_1521]

3. Aldehyde dehydrogenase  4 hydroxy 3 nitrophenylacetaldehyde  NAD (4H3NALDD)
   4 Hydroxy 3 Nitro Phenylacetaldehyde + H2O + Nicotinamide adenine dinucleotide -> 4 Hydroxy 3 Nitro Phenylacetic acid + 2 H+ + Nicotinamide adenine dinucleotide - reduced  (cytosol)
   Genes: feaB [ECDH10B_1510]

4. Phenylacetyl CoA thioesterase (4PHACTE), EC 3.1.2.20
   H2O + 4 Hydroxyphenylacetyl CoA -> 4-Hydroxyphenylacetate + Coenzyme A  (cytosol)
   Genes: paaI [ECDH10B_1521]

5. Phenylacetyl CoA thioesterase (2PHACTE)
   2 Hydroxyphenylacetyl CoA + H2O -> 2-Hydroxyphenylacetate + Coenzyme A  (cytosol)
   Genes: paaI [ECDH10B_1521]

6. Phenylacetyl CoA thioesterase (3PHACTE), EC 3.1.2.23, 3.1.2.20
   3 Hydroxyphenylacetyl CoA + H2O -> 3 Hydroxyphenylacetic acid + Coenzyme A  (cytosol)
   Genes: paaI [ECDH10B_1521]

7. Phenylacetyl CoA oxygenase/reductase (3PHACOAOR)
   Hydrogen + O2 + Phenylacetyl-CoA -> 2 3 Dihydroxy 2 3 dihydrophenylacetyl CoA  (cytosol)
   Genes: (paaA [ECDH10B_1513] and paaB [ECDH10B_1514] and paaC [ECDH10B_1515] and paaD [ECDH10B_1516] and paaE [ECDH10B_1517]) or (paaA [ECDH10B_1513] and paaB [ECDH10B_1514] and paaC [ECDH10B_1515] and paaD [ECDH10B_1516])

8. Phenylacetic acid transport via outer membrane porin (PACt1)
   Phenylacetic acid [extracellular space] <-> Phenylacetic acid [periplasm]
   Genes: phoE [ECDH10B_0223] or ompF [ECDH10B_0999] or ompN [ECDH10B_1500] or ompC [ECDH10B_2372]

9. 3 Nitrotyramine oxygen oxidoreductase deaminating  flavin containing   periplasm (3NTYROXDApp)
   3 Nitrotyramine + H2O + O2 -> 4 Hydroxy 3 Nitro Phenylacetaldehyde + Hydrogen peroxide + Ammonium  (periplasm)
   Genes: tynA [ECDH10B_1511]

10. Phenylacetyl CoA thioesterase (34PHACTE)
   3 4 Dihydroxyphenylacetyl CoA + H2O -> 3,4-Dihydroxyphenylacetaldehyde + Coenzyme A  (cytosol)
   Genes: paaI [ECDH10B_1521]

11. Aldehyde dehydrogenase  3 4 dihydroxyphenylacetaldehyde  NAD (34DHALDD), EC 1.2.1.5, 1.2.1.29, 1.2.1.3
   3,4-Dihydroxyphenylacetaldehyde + H2O + Nicotinamide adenine dinucleotide -> 3-4-Dihydroxyphenylacetate + 2 H+ + Nicotinamide adenine dinucleotide - reduced  (cytosol)
   Genes: feaB [ECDH10B_1510]

12. Aldehyde dehydrogenase  4 hydroxyphenylacetaldehyde  NAD (4HALDD), EC 1.2.1.53
   4-Hydroxyphenylacetaldehyde + H2O + Nicotinamide adenine dinucleotide -> 4-Hydroxyphenylacetate + 2 H+ + Nicotinamide adenine dinucleotide - reduced  (cytosol)
   Genes: feaB [ECDH10B_1510]